MNXR116971: trans,polycis-polyprenyl diphosphate synthase [(2Z,6E)-farnesyl diphosphate specific]

Reaction: 9 diphosphate + omega, mono-trans,deca-cis-dodecaprenyl diphosphate = 9 isopentenyl diphosphate + (2Z,6E)-farnesyl diphosphate
Mass and charge balanced.
Compounds:
- diphosphate (MNXM11; chebi:33019), HO7P2, charge -3, SMILES [H]OP(=O)([O-])OP(=O)([O-])[O-]
- omega, mono-trans,deca-cis-dodecaprenyl diphosphate (MNXM165284; metacycM:CPD-12460), C60H97O7P2, charge -3, SMILES CC(C)=CCC/C(C)=C/CC/C(C)=C\CC/C(C)=C\CC/C(C)=C\CC/C(C)=C\CC/C(C)=C\CC/C(C)=C\CC/C(C)=C\CC/C(C)=C\CC/C(C)=C\CC/C(C)=C\COP(=O)([O-])OP(=O)([O-])[O-]
- isopentenyl diphosphate (MNXM83; chebi:128769), C5H9O7P2, charge -3, SMILES C=C(C)CCOP(=O)([O-])OP(=O)([O-])[O-]
- (2Z,6E)-farnesyl diphosphate (MNXM868; chebi:162247), C15H25O7P2, charge -3, SMILES CC(C)=CCC/C(C)=C/CC/C(C)=C\COP(=O)([O-])OP(=O)([O-])[O-]
EC numbers: 2.5.1.88 (trans,polycis-polyprenyl diphosphate synthase [(2Z,6E)-farnesyl diphosphate specific])

The same reaction in each source database:
- MetaCyc RXN-11487: (2Z,6E)-farnesyl diphosphate + 9 3-methylbut-3-en-1-yl diphosphate => 9 diphosphate + omega, mono-trans,deca-cis-dodecaprenyl diphosphate
- ModelSEED rxn21867 (trans,polycis-polyprenyl diphosphate synthase [(2Z,6E)-farnesyl diphosphate specific]; (2Z,6E)-farnesyl diphosphate mono-trans,poly-cis-dodecaprenyl diphosphate synthase; RXN-11487.c): 9 Isopentenyldiphosphate + (2Z,6E)-Farnesyl diphosphate = 9 PPi + 9 H+ + (2Z,6Z,10Z,14Z,18Z,22Z,26Z,30Z,34Z,38Z,42E)-dodecaprenyl diphosphate
